Curated chemical-gene interactions, Comparative Toxicogenomics Database (part 1 of 2)
Organism: Mus musculus

The compound results in increased expression of mRNA:
- Abcc5, Abcg2, Abhd11os, Abhd2, Abhd3, Abo, Acacb, Acer2, Acer3, Ackr4, Adam23, Adam33, Adamts9, Adcy1, Adcy5, Adcy6, Adgrf5, Adh1, Adora1, Adtrp, Aebp1, Agrn, Agtr1a, Aifm2, Akr1b7, Alcam, Alox5ap, Ank, Ank1, Anp32a, Anxa2, Anxa5, Aplp2, Apobr, Apoc1, Arf6, Arhgap10, Arhgap18, Arhgap35, Arhgef25, Arid2, Arl5a, Armcx4, Asph, Atm, Atp10b, Atp12a, Atp13a4, Atp1a1, Atp1b3, Atp2a3, B4galnt3, Bank1, Bax, Bcas3, Bcat1, Bche, Bcl2l15, Bend4, Bex2, Bex4, Bgn, Bmp1, Bmp3, Bpgm, Bri3, Bsnd, Btg3, C1galt1, C1qa, C1qc, C1rl, C1s1, C3, C7, Cad, Calb2, Calcoco1, Calcrl, Cand2, Cap1, Capn12, Capn2, Capn5, Ca2, Ca3, Casq1, Cbr2, Cbr3, Cbs, Ccbe1, Ccdc122, Ccdc152, Ccdc3, Ccdc69, Ccnd1, Cd59a, Cd74, Cdh12, Cdh13, Cdh3, Cdk6, Cdo1, Cdon, Cenpb, Ces1d, Ces1e, Ces1f, Cfap53, Cfb, Cfd, Cfl1, Chd3, Chordc1, Chst15, Chst4, Ciapin1, Cidec, Cish, Cited1, Clcn4, Cldn1, Cldn10, Clic5, Clmp, Clu, Cnbd2, Cobll1, Col18a1, Col1a2, Col23a1, Col4a1, Col4a2, Col6a1, Col9a2, Coro2a, Cotl1, Cox7a1, Cp, Cpe, Cpox, Crabp2, Crisp1, Crybb1, Crybb3, Crygc, Csrp2, Ctif, Ctla2a, Ctsc (PMID 33711761)
- Cttn, Cuzd1, Cwh43, Cxcl12, Cxxc4, Cyb5r3, Cyp11a1, Cyp17a1, Cyp19a1, Cyp1a1, Cyp21a1, Cyp2b10, Cyp2e1, Cyp2j13, Cyp3a57, Cyp4a12a, D7Ertd443e, Dapk2, Dbi, Dclk3, Dctn1, Ddb1, Ddr2, Ddx17, Ddx3y, Defb1, Defb11, Defb2, Defb36, Defb42, Defb43, Defb9, Dennd2d, Depp1, Des, Dmd, Dmpk, Dnaaf10, Dnah7b, Doc2g, Dpp6, Dpys, Dtna, Ece1, Echdc2, Eddm3b, Edn1, Edn3, Egfl8, Ehmt1, Elavl2, Elf5, Eln, Elobl, Elovl6, Emb, Eml3, Emp3, Emx2, Emx2os, Eno1, Entpd3, Eprs1, Ercc8, Esrrg, Esyt1, Ethe1, Faap24, Fabp4, Fads1, Fads2, Fam199x, Fam20b, Fam227b, Fam3b, Fam3d, Fam78b, Fam89a, Fanca, Fat2, Fbxo32, Fbxo33, Fcer1g, Fcgrt, Fgfr3, Fgl1, Firre, Fkbp11, Fkbp5, Flna, Flnc, Foxi1, Frmd4b, Frrs1, Fus, Fut4, Fut8, Fxyd1, Fyb2, G0s2, G3bp1, Gabrp, Galnt7, Gap43, Gata3, Gda, Gdpd3, Gjb2, Glb1l2, Glb1l3, Glipr2, Gna12, Gnai2, Gnrhr, Golm2, Got2, Gpcpd1, Gpd1, Gpr161, Gpr82, Gpx3, Grb7, Greb1, Gsc2, Gsdma, Gstk1, Gstm1, Gstm2, Gstm4, Gstm5, Gstm7, Guca1a, H1f0, H2-Aa, H2ac7, H2-T10, H2-T24, H3c4, H4c14, Hax1, Hcar1, Hgfac, Hk2, Hnmt, Homer2, Hoxa10, Hoxa11os, Hoxa3, Hoxa7, Hoxa9 (PMID 33711761)
- Hoxb13, Hoxb5os, Hoxb6, Hoxb7, Hoxb8, Hoxd11, Hoxd3, Hoxd4, Hoxd8, Hoxd9, Hp, Hpn, Hps1, Hrh1, Hs3st3a1, Hsd3b7, Hsp90b1, Hspb6, Hspg2, Hsph1, Hvcn1, Iah1, Ier3ip1, Ifi27, Ifitm3, Ift20, Ikzf1, Il13ra2, Hacl2, Inka2, Inmt, Ints6l, Ipcef1, Irag1, Irak2, Itga2, Itga2b, Itga3, Itga6, Itgb3, Itih6, Itpkb, Jaml, Jph2, Kank1, Kank2, Kcna2, Kcnj15, Kcnj16, Kcnq1, Kctd10, Kctd12b, Kctd15, Khnyn, Kif1a, Kif1c, Kif27, Kiss1, Klc1, Klf10, Klhdc7a, Klhl14, Klk1b27, Kmt2d, Kpna7, Krt20, Krt32, Krt4, Krt5, Krt7, Kyat3, Lama1, Lama3, Larp4b, Lcn2, Ldlrad4, Lgals2, Lgals7, Lifr, Lig4, Lin7b, Lix1l, Lmo7, Lpar5, Lpcat2, Lpl, Lrp1, Lrrc75b, Lrrn1, Lsamp, Lsp1, Ltf, LTO1, Ly6a, Ly6d, Ly6f, Lypd8l, Lyzl1, Lzts2, Lzts3, Magt1, Man1a, Man2a1, Map2, Mbd1, Mbnl3, Mcam, Mcoln2, Mctp2, Mecom, Mertk, Mfap3l, Mfap4, Mfsd2a, Mgst1, Mgst3, Mia, Mid1ip1, Mindy4, Mir22hg, Mir5098, Mir684-1, Mmp7, Mmp8, Mmrn1, Mpzl2, Mroh8, Ms4a5, Msln, Mtss2, Muc20, Mus81, Mybpc1, Mycl, Myh11, Myl9, Myo1b, Myo1h, Myo5a, Myof, Myom1, Mzb1, Nanog, Nap1l5, Napb, Nav1, Ncald, Neat1, Necab1, Nedd4l (PMID 33711761)
- Nefh, Neurl3, Nf1, Nfatc4, Nfib, Nfil3, Ngb, Nmu, Npas3, Npnt, Nptx1, Nr2f1, Nr4a3, Nrbp2, Nrk, Nrn1, Nsg2, Nt5dc3, Nucb2, Nudc, Nudt5, Nupr1, Nxph4, Oasl2, Oaz3, Odam, Odc1, Olfml2a, Omp, Or5m3b, Or6c5c, Ormdl1, P2rx4, Pabpc1, Papss2, Parp1, Pate4, Pate6, Pate8, Pate9, Pbxip1, Pcbd1, Pcp4l1, Pde2a, Pde4d, Pde5a, Pdia2, Pdia6, Pdk2, Pdlim7, Pdss2, Pdzk1ip1, Pex19, Pfkl, Pfn2, Pglyrp1, Pgm5, Phactr1, Pi4k2b, Pigc, Pilra, Pla2g12a, Pla2g4a, Pla2g7, Platr8, Plau, Pld4, Plekhb1, Plekhb2, Plekhs1, Plin3, Plpp7, Plscr1, Plxdc2, Pnliprp1, Pnrc1, Pofut1, Pou2af3, Pou2f3, Ppm1d, Ppp1r12a, Ppp1r12c, Ppp1r1a, Ppp1r3c, Ppp2r2cos, Ppp3ca, Prkar2b, Prlhr, Prph2, Prr9, Prrg3, Psap, Psca, Ptgds, Ptger3, Ptgs2, Ptms, Ptpn5, Ptprs, Pwwp2a, Pygl, R3hdm4, Rab15, Rab17, Rab3c, Rab44, Rab5b, Ralb, Rarres1, Rasgrf2, Rasl11b, Rassf3, Rb1, Rbfox3, Rbm26, Rcn3, Reg3g, Reln, Retreg3, Rgs2, Rhbdl1, Rhobtb3, Rhoc, Rhou, Rhov, Rhpn2, Rnf10, Rnf149, Rnf17, Rnf223, Rnf225, Rom1, Rpl39, Rusc1, S100a1, S100a10, S100a11, S100a14, S100a16, Samd1, Samd9l, Sbspon, Scarb1, Scd1, Scel, Scg2, Scg5, Scin, Scn4b, Sdc3 (PMID 33711761)
- Semg1, Septin9, Serhl, Serinc4, Serpina16, Serpina1f, Serpinb9, Serpini1, Sfxn3, Sgcb, Sgce, Sh3bgr, Sh3bgrl3, Sh3bp4, Sh3glb2, Sh3pxd2a, Shmt2, Sim1, Sirt7, Slc13a2, Slc15a2, Slc16a3, Slc18a2, Slc1a4, Slc23a1, Slc24a3, Slc25a10, Slc26a3, Slc30a4, Slc31a2, Slc35f2, Slc5a7, Slc6a14, Slc6a6, Slc6a9, Slc7a11, Slco2a1, Slco3a1, Slpi, Smarcd3, Smg5, Smpx, Smtn, Snap25, Snap91, Sncg, Snrnp70, Sntg2, Snx1, Soat1, Sost, Sox2, Sox3, Speg, Spink10, Spock2, Spock3, Sppl2a, Sprr1a, Sprr2a1, Spryd3, Sptan1, Sptlc3, Sptssb, Src, Srd5a1, Srrt, Srxn1, Ssc5d, Sspn, St3gal3, St6galnac1, Stap1, Stard5, Steap4, Stmn3, Stra6, Suco, Sulf2, Sult5a1, Susd1, Svil, Svs5, Syt11, Syt4, Syvn1, Tacstd2, Taf15, Tagln3, Tbc1d1, Tbx2, Tceanc2, Tcim, Tecr, Tef, Tent5a, Tex15, Tfap2b, Tfcp2l1, Tgfb1i1, Them4, Thra, Thrsp, Timd4, Tln2, Tlr13, Tlx1, Tmc4, Tmc7, Tmc8, Tmed6, Tmem132a, Tmem150cos, Tmem184c, Tmem229a, Tmem238, Tmem252, Tnfaip8l1, Tnfrsf21, Tnks, Cnot12, Tnnc2, Tnni3, Tns1, Tpm4, Tppp3, Trem2, Trim24, Trim34a, Trpm3, Trpm7, Tshz1, Tshz2, Tspan18, Tspan32, Tspan8, Ttll7, Tubb3, Tulp4, Txnip, Tyro3, U2af1, Ubash3b, Ubc, Ube3a, Ubl7, Uchl1, Uck2, Ugt2b35, Umps (PMID 33711761)
- Unc5d, Upb1, Upk1a, Upk3a, Upk3b, Upp1, Usp47, Usp9x, Uty, Vip, Vps72, Vsir, Vtcn1, Wee2, Wfdc10, Wfdc15b, Wfdc2, Wfdc9, Wnk2, Wnt4, Zbtb47, Zcchc12, Zfp268, Zfp40, Zfp532, Zfp715, Zfp758, Zfp811, Zfp825, Zfp827, Zfp93, Zfp960, Zfp970, Zfp979, Zfyve21 (PMID 33711761)
- Abca5, Abca6, Adamts3, Adgrl1, Agps, Ap2a1, Aspscr1, Atp1b2, Atp6ap1, Atp6ap2, Atpaf2, Auts2, Avl9, Axl, Bag2, Bglap3, Bmp5, C8g, Calm1, Capn3, Carnmt1, Ccne2, Cd2ap, Cdan1, Cep63, Cfap144, Cfap298, Chd1, Cic, Clvs2, Cmip, Cog4, Cpa2, Cplx1, Cpne8, Crmp1, Cse1l, Ctcf, Dennd4b, Dmc1, Dpysl4, Ebp, Eci2, Efnb2, Elf1, Ephb1, Fam167a, Fam221b, Fancg, Fbxl20, Frmd8, Gadd45g, Gfap, Gle1, Gpr153, Gpr162, Gtf2e2, H2az1, Ica1, Ier3, Il11ra1, Jade2, Jpx, Kalrn, Katnal2, Kcnh2, Kcnk3, Kndc1, Ldlr, Limch1, Lkaaear1, Lrrc75aos2, Lrrfip2, Mapk10, Mcfd2, Med6, Mgat4d, Mier2, Mis12, Mlxipl, Mob4, Mocs2, Kdg4-ps2, Ms4a6d, Mta1, Myo1d, Nae1, Nfrkb, Nfya, Niban1, Npc1, Nudt1, Osbpl9, Pepf, Phip, Pik3r4, Ppan, Ppcdc, Ppm1h, Prdm2, Prrg1, Ptpn1, Pwwp3b, Rabggtb, Rap1gap2, Rhbdd3, Rims3, Rin2, Rmdn2, Rpl17-ps4, Rspry1, Samt1d, Scml2, Sidt2, Ska2, Slc25a29, Slc25a3, Slc25a39, Slco1a6, Snora24, Spata13, Spef2, Stard13, Stk32b, Stk36, Ston1, Surf1, Tarbp2, Thnsl2, Tmem79, Trmu, Trp53inp2, Trpm4, Tubgcp6, Txlna, Usp5, Vax2os (PMID 29980752)
- Ddx4, Esr2, Ezh2, Foxl2, Foxo3, Inha, Inhba, Kit, Mre11a, Rad51, Rbpms, Rcbtb2, Rnf8, Smad4, Wdr5 (PMID 31084621)
- Bcl2, Ptpn6 (PMID 17578864)
- Hspa5 (PMID 17640991)
- Pgr (PMID 9607801)

The compound results in decreased expression of mRNA:
- Acrbp, Actn4, Agr2, Akr1b1, Akt1, Ang, Ankrd1, Apoe, Apof, Arhgef28, Arsb, Ascc2, Atp6v1g3, Azin2, B3gnt2, Bcam, Bst2, C1qtnf12, Calm3, Camk1d, Cap2, Capns1, Ccdc136, Ccl8, Ccn2, Ccnd1, Cd52, Ceacam10, Ces5a, Cfap74, Clca3a2, Cldn2, Cldn5, Clybl, Cobl, Col7a1, Cped1, Cpm, Ctsb, Cxcr4, Cyfip2, Cyp4f16, Dbp, Ddx39b, Defb30, Dlg4, Dtx3, Dusp10, Echdc3, Efna4, Egf, Ehbp1l1, Eid2, Enc1, Enpp2, Ephx2, Exoc6b, Fam193b, Sack1g, Fbxo16, Fcgbp, Fgfbp1, Fn1, Fnbp1, Foxp2, Fstl1, Fut4, Fxyd4, G6pc2, Gadd45a, Gamt, Gcnt1, Gde1, Gdf15, Ggt1, Gldc, Glul, Gmds, Gng7, Gpha2, Gpr132, Gsk3a, Gsta3, Gsta4, Gsto1, Gxylt2, Gzmm, H2-T23, Havcr1, Hexb, Hoxb13, Hoxb3, Hspa8, Ifi27, Ifi27l2a, Ift80, Ift81, Ighg2b, Igtp, Itgam, Kcnn4, Kif5c, Klhdc9, Krt14, Lama5, Lasp1, Lilra5, Lims2, Lmod1, Lpar3, Lrg1, Lrp5, Lsm6, Ltbp2, Manba, Mansc1, Maob, Map4, Mapt, Masp2, Mbtd1, Mcub, Saxo6, Meg3, Mgat3, Mir695, Mknk2, Mmd, Mob3b, Mob4, Morf4l1, Morn4, Mprip, Mro, Ms4a6d, Mustn1, Mybph, Mylk, Myoc, Niban2, Nipal4, Nkd2, Nkx3-1, Nlrp4f, Nod1, Npr1, Npy, Ogt, Optc, Oscp1 (PMID 33711761)
- P2rx1, P2ry2, Pals2, Pantr1, Papss1, Parp16, Pck1, Pdrg1, Pdzd7, Pet100, Pfkfb3, Phpt1, Pirb, Piwil4, Pla2r1, Plp1, Pls1, Polr2i, Pon2, Pou3f3, Ppip5k1, Ppp1r12b, Ppp6r1, Prdx6, Prph, Prrx2, Psmb8, Ptk2b, Pttg1ip2, Ramp1, Rasgrp2, Rbm45, Ren1, Ret, Rgs4, Rnasel, Rnd2, Rnf186, Rps12, Rras, Rsad2, Rtp4, Ryr1, Scn3a, Scube2, Sec62, Serpinb1a, Sfxn1, Sh2d4a, Shisa8, Six1, Skint8, Slc16a10, Slc16a7, Slc17a5, Slc22a1, Slc44a4, Smad1, Smad7, Sms, Snhg18, Snhg20, Snx24, Socs2, Sohlh2, Sorl1, Sox7, Sox9, Sp4, Sp8, Spata31f1a, Spata6, Spon2, Stac3, Stard3nl, Stmn1, Stx3, Stxbp6, Svs6, Tacr2, Tbc1d9, Tbl1x, Tbx3, Tcfl5, Tent5b, Tgm4, Tgoln1, Thsd7b, Tmem123, Tmem183a, Tmem184a, Tmem45a, Tmem45b, Tmod4, Tob1, Tomm20l, Tox3, Trf, Trim30d, Trim6, Trpc5os, Trpv6, U2af2, Ube2v1, Uqcc2, Usp16, Usp18, Uts2b, Vmn2r17, Vmn2r25, Vmn2r89, Vnn1, Wdr11, Wdr62, Wdr72, Wscd2, Xaf1, Xlr3a, Xlr3b, Yipf4, Yipf6, Ythdf2, Zdhhc3, Zfas1, Zfhx3, Zfp982, Zg16, Zpbp2, Zscan10 (PMID 33711761)
- Aacs, Acsl6, Mapda, Adh1, Aldh3a1, Alkbh3, Ankfn1, Apoc2, Arhgap23, Arhgdib, Asph, Atp6v1g2, Auts2, Bgn, Brf2, C1qtnf2, Cadm2, Caprin2, Cd5l, Cdc123, Cdh11, Cdkn3, Cenpc1, Cep76, Cep95, Cfap157, Cnksr3, Cripto, Cstdc5, Cyp19a1, Dcaf11, Dcakd, Dcn, Dctn6, Dennd3, Dym, Eif4a1, Etfrf1, Eva1c, Fam229b, Far1, Fbxl3, Fez2, Gimap1, Gins4, Glrx2, Gnb1l, Grb2, Hs3st4, Hsbp1l1, Hsf2bp, Imp4, Islr2, Jmjd8, Klhl25, Kpnb1, Lce6a, Lifr, Lrrc71, Luc7l2, Magohb, Mapk8, Mapk8ip3, Mark2, Mecr, Mgrn1, Mgst2, Mif4gd, Mios, Mre11a, Mrps10, Mtch2, Mtmr12, Myg1, N4bp2os, Naa20, Nacad, Nbeal1, Nek3, Nfatc1, Nkx6-1, Nmrk1, Nsf, Nxph1, Pex11b, Pex26, Phf13, Pip5k1a, Pla2g1b, Plcd4, Pop4, Ppfia4, Ppid, Ppp1r16b, Ppp1r3a, Prc1, Prim2, Prrg2, Ptprg, Pttg1, Qars1, Qsox1, Rab12, Rb1, Rbms1, Rbpms, Rcbtb2, Rdm1, Rfx7, Rgp1, Rnf114, Rnpepl1, Rrm2b, Scai, Sccpdh, Scn1b, Sec24b, Sinhcaf, Slc22a22, Slc25a32, Slc5a9, Slfn5, Smug1, Snord93, Sox1, Specc1, Stag2, Stx4a, Surf6, Tcp11l1, Tex15, Tgif1, Tmem222, Tmem234, Tmem42, Tmprss2, Tnks, Trafd1, Trmt10b, Tspan18, Ttc9b, Ube2o, Ubxn8, Vmn2r68, Vmn2r-ps54, Vps16, Vps18, Vsig4, Wdr17, Zfp27 (PMID 29980752)
- Zfp618, Zfp69, Zfp710, Zfp735, Zfp94, Zfr (PMID 29980752)

The compound affects the expression of mRNA:
- Fmod, Golt1a, Hebp2, Isg15, Kcnma1, Mme, Mt3, Oas1a, Olfm4, Prss22, Tnnt1, Trim5, Trpc6, Tstd1, Zfp579 (PMID 33711761)
- Ccl27a, Dennd2b, Fam169b, Gsta1, Nmnat3, Pou5f1, Rgs3, Slco2a1, Tex15, Tspan17 (PMID 29980752)

The compound results in increased expression of protein:
- Cxcr4, Cxcr5, Icam1, Vcam1 (PMID 17578864)
- Amh, Dmc1 (PMID 31084621)
- Esr1, Hspa5 (PMID 17640991)
- Cyp3a11 (PMID 18789348)

The compound results in decreased expression of protein:
- Ctnnbl1, Itga6, Prdm1, Zfp57 (PMID 29980752)
- Eno1, Prdx1, Selenbp1 (PMID 19666090)

The compound affects the localization of protein:
- Apoa1 (PMID 18789348)
- Scarb2 (PMID 19666090)

The compound binds to protein:
- Esr1 (PMID 11162928)

The compound results in increased expression of protein modified form:
- H2ax (PMID 31084621)

The compound results in increased activity of protein:
- Prkcb (PMID 1724372)

Interactions in context:
- the compound promotes the reaction [Carbon Tetrachloride results in increased expression of ACTA2 protein] (PMID 26853152)
- the compound promotes the reaction [Biomarkers metabolite binds to ACTR3B gene] (PMID 31084621)
- the compound promotes the reaction [Biomarkers metabolite binds to ADGRG7 gene] (PMID 31084621)
- the compound promotes the reaction [Biomarkers metabolite binds to ADIPOR2 gene] (PMID 31084621)
- the compound promotes the reaction [Biomarkers metabolite binds to ADRM1 gene] (PMID 31084621)
- the compound promotes the reaction [Biomarkers metabolite binds to AKR1E1 gene] (PMID 31084621)
- the compound promotes the reaction [Biomarkers metabolite binds to AKR7A5 gene] (PMID 31084621)
- the compound promotes the reaction [Biomarkers metabolite binds to ANKRD12 gene] (PMID 31084621)
- the compound inhibits the reaction [Biomarkers metabolite binds to ANKRD6 gene] (PMID 31084621)
- the compound promotes the reaction [Biomarkers metabolite binds to BTBD9 gene] (PMID 31084621)
- the compound promotes the reaction [Biomarkers metabolite binds to BTN2A2 gene] (PMID 31084621)
- the compound promotes the reaction [Biomarkers metabolite binds to CALM2 gene] (PMID 31084621)
- the compound promotes the reaction [Biomarkers metabolite binds to CAMK2B gene] (PMID 31084621)
- the compound promotes the reaction [Biomarkers metabolite binds to CCDC160 gene] (PMID 31084621)
- the compound promotes the reaction [Biomarkers metabolite binds to CCDC171 gene] (PMID 31084621)
- the compound promotes the reaction [Biomarkers metabolite binds to CD109 gene] (PMID 31084621)
- the compound promotes the reaction [Biomarkers metabolite binds to CDS1 gene] (PMID 31084621)
- the compound promotes the reaction [Biomarkers metabolite binds to CHD9 gene] (PMID 31084621)
- the compound inhibits the reaction [Biomarkers metabolite binds to CINP gene] (PMID 31084621)
- the compound promotes the reaction [Biomarkers metabolite binds to CLCN4 gene] (PMID 31084621)
- the compound promotes the reaction [Biomarkers metabolite binds to CNTN5 gene] (PMID 31084621)
- the compound promotes the reaction [Biomarkers metabolite binds to COL12A1 gene] (PMID 31084621)
- [the compound co-treated with Carbon Tetrachloride] results in increased expression of COL1A2 mRNA (PMID 26853152)
- the compound promotes the reaction [Biomarkers metabolite binds to CSTAD gene] (PMID 31084621)
- the compound results in increased expression of and results in increased activity of CYP2B10 protein (PMID 8722114)
- the compound promotes the reaction [Biomarkers metabolite binds to CYP2D22 gene] (PMID 31084621)
- the compound promotes the reaction [Biomarkers metabolite binds to D8ERTD738E gene] (PMID 31084621)
- the compound promotes the reaction [Biomarkers metabolite binds to DAAM1 gene] (PMID 31084621)
- the compound promotes the reaction [Biomarkers metabolite binds to DACT1 gene] (PMID 31084621)
- the compound promotes the reaction [Biomarkers metabolite binds to DEF8 gene] (PMID 31084621)
- the compound promotes the reaction [Biomarkers metabolite binds to DEFA21 gene] (PMID 31084621)
- the compound promotes the reaction [Biomarkers metabolite binds to DHX40 gene] (PMID 31084621)
- the compound promotes the reaction [Biomarkers metabolite binds to DMAP1 gene] (PMID 31084621)
- the compound promotes the reaction [Biomarkers metabolite binds to DNAH8 gene] (PMID 31084621)
- the compound promotes the reaction [Biomarkers metabolite binds to DNASE1L2 gene] (PMID 31084621)
- the compound inhibits the reaction [Biomarkers metabolite binds to DYNLT1A gene] (PMID 31084621)
- the compound promotes the reaction [Biomarkers metabolite binds to DYNLT1A gene] (PMID 31084621)
- the compound inhibits the reaction [Biomarkers metabolite binds to DYNLT1B gene] (PMID 31084621)
- the compound promotes the reaction [Biomarkers metabolite binds to DYNLT1B gene] (PMID 31084621)
- the compound promotes the reaction [Biomarkers metabolite binds to DYNLT1C gene] (PMID 31084621)
- the compound promotes the reaction [Biomarkers metabolite binds to DYNLT1F gene] (PMID 31084621)
- the compound promotes the reaction [Biomarkers metabolite binds to ECI1 gene] (PMID 31084621)
- the compound promotes the reaction [Biomarkers metabolite binds to EIF3J2 gene] (PMID 31084621)
- the compound inhibits the reaction [Biomarkers metabolite binds to EIF5A2 gene] (PMID 31084621)
- the compound promotes the reaction [Biomarkers metabolite binds to EPCAM gene] (PMID 31084621)
- the compound promotes the reaction [Biomarkers metabolite binds to ERAP1 gene] (PMID 31084621)
- the compound promotes the reaction [Biomarkers metabolite binds to ERDR1X gene] (PMID 31084621)
- the compound promotes the reaction [ESR1 protein binds to HSPA5 protein] (PMID 17640991)
- the compound promotes the reaction [ESR1 protein binds to NLRC5 gene] (PMID 29980752)
- the compound promotes the reaction [ESR1 protein binds to PIGO gene] (PMID 29980752)
- ESR1 protein affects the reaction [HSPA5 protein results in increased susceptibility to the compound] (PMID 17640991)
- the compound promotes the reaction [Biomarkers metabolite binds to FAM69A gene] (PMID 31084621)
- the compound promotes the reaction [Biomarkers metabolite binds to GLO1 gene] (PMID 31084621)
- the compound promotes the reaction [Biomarkers metabolite binds to GLP1R gene] (PMID 31084621)
- the compound promotes the reaction [Carbon Tetrachloride results in increased activity of GPT protein] (PMID 26853152)
- the compound promotes the reaction [Biomarkers metabolite binds to GRM2 gene] (PMID 31084621)
- the compound promotes the reaction [Biomarkers metabolite binds to GTDC1 gene] (PMID 31084621)
- the compound promotes the reaction [Biomarkers metabolite binds to H2-BL gene] (PMID 31084621)
- the compound promotes the reaction [Biomarkers metabolite binds to H2-T22 gene] (PMID 31084621)
- the compound promotes the reaction [Biomarkers metabolite binds to H2-T23 gene] (PMID 31084621)
- the compound promotes the reaction [Biomarkers metabolite binds to H2-T24 gene] (PMID 31084621)
- the compound promotes the reaction [Biomarkers metabolite binds to H4C8 gene] (PMID 31084621)
- the compound promotes the reaction [Biomarkers metabolite binds to H60B gene] (PMID 31084621)
- the compound promotes the reaction [Biomarkers metabolite binds to HBS1L gene] (PMID 31084621)
- [the compound co-treated with Fulvestrant] results in increased expression of HSPA5 protein (PMID 17640991)
- HSPA5 protein results in increased susceptibility to the compound (PMID 17640991)
- the compound promotes the reaction [Biomarkers metabolite binds to HUNK gene] (PMID 31084621)
- the compound promotes the reaction [Biomarkers metabolite binds to IFI204 gene] (PMID 31084621)
- the compound inhibits the reaction [Lipopolysaccharides results in increased expression of IFNB1 mRNA] (PMID 18177342)
- the compound promotes the reaction [Biomarkers metabolite binds to IPO5 gene] (PMID 31084621)
- the compound promotes the reaction [Biomarkers metabolite binds to IPO8 gene] (PMID 31084621)

Compound: Chlordecone (MeSH D007631)
